estradiol 17alpha-dehydrogenase
EC 1.1.1.148
Class: Oxidoreductases > Acting on the CH-OH group of donors > With NAD+ or NADP+ as acceptor
Systematic name: 17alpha-hydroxysteroid:NAD(P)+ 17-oxidoreductase
Also called: 17alpha-estradiol dehydrogenase; 17alpha-hydroxy steroid dehydrogenase; 17alpha-hydroxy steroid oxidoreductase; 17alpha-hydroxysteroid oxidoreductase; estradiol 17alpha-oxidoreductase

Reaction:
* estradiol-17alpha + NAD(P)+ = estrone + NAD(P)H + H+

Reactions in KEGG:
* Estradiol-17alpha + NAD+ <=> Estrone + NADH + H+ (R02347)
* Estradiol-17alpha + NADP+ <=> Estrone + NADPH + H+ (R02349)

Substrates:
* estradiol-17alpha; NAD+; NADP+

Products:
* estrone; NADH; NADPH; H+

Pathways:
* Steroid hormone biosynthesis (map00140)

History:
* EC 1.1.1.148 created 1972

References:
* Renwick AG and Engel LL. The partial purification of 17 alpha- and 17 beta-estradiol dehydrogenase activities from chicken liver. Biochim Biophys Acta 146:336-48 (1967) PMID:4383682
